Pathway: L-arginine biosynthesis
Organism: Maridesulfovibrio salexigens (strain ATCC 14822 / DSM 2638 / NCIMB 8403 / VKM B-1763) (Desulfovibrio salexigens)

Class: Amino-acid biosynthesis

Sub-pathway: carbamoyl phosphate from bicarbonate
Step 1 of 1: Carbamoyl phosphate synthase small chain, gene carA (Desal_0978), UniProt C6C0A9, EC 6.3.5.5
  hydrogencarbonate + L-glutamine + 2 ATP + H2O = carbamoyl phosphate + L-glutamate + 2 ADP + phosphate + 2 H(+) [RHEA:18633]
  L-glutamine + H2O = L-glutamate + NH4(+) [RHEA:15889]
  Function: Small subunit of the glutamine-dependent carbamoyl phosphate synthetase (CPSase). CPSase catalyzes the formation of carbamoyl phosphate from the ammonia moiety of glutamine, carbonate, and phosphate donated by ATP, constituting the first step of 2 biosynthetic pathways, one leading to arginine and/or urea and the other to pyrimidine nucleotides. The small subunit (glutamine amidotransferase) binds and cleaves glutamine to supply the large subunit with the substrate ammonia.
  Evidence for the pathway: by sequence model

Sub-pathway: L-arginine from L-ornithine and carbamoyl phosphate
Step 3 of 3: Argininosuccinate lyase, gene argH (Desal_1786), UniProt C6BTR8, EC 4.3.2.1
  2-(N(omega)-L-arginino)succinate = fumarate + L-arginine [RHEA:24020]
  Location: Cytoplasm
  Evidence for the pathway: by sequence model
